A lipid-related gene of Arabidopsis thaliana (LIPID MAPS Proteome Database).

EC Number: 3.1.3.16
Catalytic Activity: [a protein]-serine/threonine phosphate + H(2)O = [a protein]-serine/threonine + phosphate.
Catalytic Activity: Protein tyrosine phosphate + H(2)O = protein tyrosine + phosphate. {ECO:0000255 PROSITE-ProRule:PRU10044}.
Function: May possess phosphatase activity. {ECO:0000250}.
Similarity: Contains 1 tyrosine-protein phosphatase domain. {ECO:0000305}.
Reactome pathways: Glycerophospholipid biosynthesis; Metabolism of lipids and lipoproteins; Phospholipid metabolism; Synthesis of PG
GO function: phosphatidylinositol-4,5-bisphosphate 5-phosphatase activity (IBA); protein tyrosine phosphatase activity (IEA); protein tyrosine/serine/threonine phosphatase activity (IBA)
GO process: inositol phosphate dephosphorylation (IBA); protein dephosphorylation (IBA)
Domains: Dual specificity phosphatase; Dual specificity phosphatase, catalytic domain; Dual specificity phosphatase, subgroup, catalytic domain; Protein-tyrosine phosphatase, active site; Protein-tyrosine phosphatase-like; Protein-tyrosine/Dual specificity phosphatase

This is AT2G35680, putative dual specificity protein phosphatase DSP8 (Arabidopsis thaliana).